Organism: Escherichia coli K-12 MG1655
Source: EcoCyc 27.1

Reaction steps:
1. an (R)-3-hydroxydecanoyl-[acp] => a trans-Δ2-decenoyl-[acp] + H2O (EC 4.2.1.59)
   enzyme: (3R)-3-hydroxydecanoyl-[acyl-carrier protein] dehydratase, encoded by fabZ (b0180); evidence: experimental, PMID 8910376. Note: The enzyme has broad substrate specificity. The reaction was shown to be reversible in an in vitro fatty acid biosynthesis system, but addition of FabI favored completion of the fatty acid elongation cycle [PMID 7592873] (see pathway fatty acid elongation -- saturated).
   enzyme: 3-hydroxydecanoyl-[acp] dehydrase, encoded by fabA (b0954); evidence: experimental, PMID 8910376
2. a trans-Δ2-decenoyl-[acp] <=> a cis-Δ3-decenoyl-[acp] (EC 5.3.3.14)
   enzyme: trans-2-decenoyl-ACP isomerase, encoded by fabA (b0954); evidence: experimental, PMID 8910376
3. a cis-Δ3-decenoyl-[acp] [cytosol] + a malonyl-[acp] [cytosol] + H+ [cytosol] => a 3-oxo-cis-Δ5-dodecenoyl-[acp] [cytosol] + a holo-[acyl-carrier protein] [cytosol] + CO2 [cytosol] (EC 2.3.1.179, 2.3.1.41)
   enzyme: β-keto-cis-Δ5-dodecenoyl-[acp] synthase, encoded by fabB (b2323); evidence: experimental, PMID 19679654
4. a 3-oxo-cis-Δ5-dodecenoyl-[acp] + NADPH + H+ => a 3R-hydroxy cis Δ5-dodecenoyl-[acp] + NADP+ (EC 1.1.1.100)
   enzyme: 3-oxo-cis-Δ5-dodecenoyl-[acp] reductase, encoded by fabG (b1093); evidence: experimental, PMID 8910376
5. a 3R-hydroxy cis Δ5-dodecenoyl-[acp] => H2O + a trans-Δ3-cis-Δ5-dodecenoyl-[acp] (EC 4.2.1.59)
   enzyme: 3-hydroxy cis Δ5-dodecenoyl-[acp] dehydratase, encoded by fabZ (b0180); evidence: experimental, PMID 8910376
6. a trans-Δ3-cis-Δ5-dodecenoyl-[acp] + NADH + H+ => NAD+ + a cis-Δ5-dodecenoyl-[acp] (EC 1.3.1.9)
   enzyme: cis-Δ5-dodecenoyl-[acp]:NAD+ oxidoreductase, encoded by fabI (b1288); evidence: experimental, PMID 9022698
7. a cis-Δ5-dodecenoyl-[acp] + a malonyl-[acp] + H+ => a 3-oxo-cis-Δ7-tetradecenoyl-[acp] + a holo-[acyl-carrier protein] + CO2 (EC 2.3.1.179, 2.3.1.41)
   enzyme: 3-oxo-cis-Δ7-tetradecenoyl-[acp] synthase, encoded by fabB (b2323); Km a cis-Δ5-dodecenoyl-[acp] 28 µM; evidence: experimental, PMID 8910376, 7002930
8. a 3-oxo-cis-Δ7-tetradecenoyl-[acp] + NADPH + H+ => a 3R-hydroxy cis Δ7-tetradecenoyl-[acp] + NADP+ (EC 1.1.1.100)
   enzyme: 3-oxo-cis-Δ7-tetradecenoyl-[acp] reductase, encoded by fabG (b1093); evidence: experimental, PMID 8910376. Note: The participation of FabG in the biosynthesis of unsaturated fatty acids was demonstrated in elongation assays in which reaction mixtures contained FadD, FabB, FabG, NADDPH, NADH, ACP, radiolabeled malonyl-CoA, and either 14:0-ACP or 14:1(Δ7)-ACP. The corresponding radiolabeled β-hydroxyacyl-ACP thioesters were formed [PMID 8910376].
9. a 3R-hydroxy cis Δ7-tetradecenoyl-[acp] => a (2E,7Z)-tetradeca-2,7-dienoyl-[acp] + H2O (EC 4.2.1.59)
   enzyme: 3-hydroxy cis Δ7-tetradecenoyl-[acp] dehydratase, encoded by fabZ (b0180); evidence: experimental, PMID 8910376
10. a (2E,7Z)-tetradeca-2,7-dienoyl-[acp] + NADH + H+ => a cis-Δ7-tetradecenoyl-[acp] + NAD+ (EC 1.3.1.9)
   enzyme: cis-Δ7-tetradecenoyl-[acp]:NAD+ oxidoreductase, encoded by fabI (b1288); evidence: experimental, PMID 9022698
11. a cis-Δ7-tetradecenoyl-[acp] + a malonyl-[acp] + H+ => a 3-oxo-cis-Δ9-hexadecenoyl-[acp] + a holo-[acyl-carrier protein] + CO2 (EC 2.3.1.179, 2.3.1.41)
   enzyme: 3-oxo-cis-Δ9-hexadecenoyl-[acp] synthase, encoded by fabB (b2323); Km a cis-Δ7-tetradecenoyl-[acp] 27 µM; evidence: experimental, PMID 8910376, 7002930
12. a 3-oxo-cis-Δ9-hexadecenoyl-[acp] + NADPH + H+ => a 3R-hydroxy cis Δ9-hexadecenoyl-[acp] + NADP+ (EC 1.1.1.100)
   enzyme: 3-oxo-cis-Δ9-hexadecenoyl-[acp] reductase, encoded by fabG (b1093); evidence: experimental, PMID 8910376
13. a 3R-hydroxy cis Δ9-hexadecenoyl-[acp] => a trans-Δ3-cis-Δ9-hexadecenoyl-[acp] + H2O (EC 4.2.1.59)
   enzyme: 3-hydroxy cis Δ9-hexadecenoyl-[acp] dehydratase, encoded by fabZ (b0180); evidence: experimental, PMID 8910376
14. a trans-Δ3-cis-Δ9-hexadecenoyl-[acp] + NADH + H+ => a palmitoleoyl-[acp] + NAD+ (EC 1.3.1.9)
   enzyme: palmitoleoyl-[acp]:NAD+ oxidoreductase, encoded by fabI (b1288); evidence: experimental, PMID 9022698
15. a palmitoleoyl-[acp] + H2O => palmitoleate + a holo-[acyl-carrier protein] + H+ (EC 3.1.2.14; location: periplasmic space (sensu Gram-negative Bacteria))
   enzyme: palmitoleoyl-[acp] thioesterase, encoded by tesA (b0494); evidence: experimental, PMID 4554913. Note: Although the Km for oleyl-ACP was comparable to that of oleyl-CoA, the turnover number for this substrate was only 3% of that of CoA derivative. However, the significance of these values is uncertain because chemically synthesized ACP thioesters contain five to seven covalently bound acetyl groups per mole of ACP in addition to the thioester moiety. They may, therefore, be less reactive than ACP thioesters synthesized in vivo [PMID 4554913].
16. a palmitoleoyl-[acp] + a malonyl-[acp] + H+ => a 3-oxo-cis-vaccenoyl-[acp] + CO2 + a holo-[acyl-carrier protein] (EC 2.3.1.179)
   enzyme: 3-oxo-cis-vaccenoyl-[acp] synthase, encoded by fabF (b1095); Km a palmitoleoyl-[acp] 216 µM; evidence: experimental, PMID 7002930, 9013860
17. a 3-oxo-cis-vaccenoyl-[acp] + NADPH + H+ => a (R)-3-hydroxy-cis-vaccenoyl-[acp] + NADP+ (EC 1.1.1.100)
   enzyme: 3-oxo-cis-vaccenoyl-[acp] reductase, encoded by fabG (b1093); evidence: experimental, PMID 14996818
18. a (R)-3-hydroxy-cis-vaccenoyl-[acp] => a cis-vaccen-2-enoyl-[acp] + H2O (EC 4.2.1.59)
   enzyme: 3-hydroxy cis vaccenoyl-[acp] dehydratase, encoded by fabZ (b0180); evidence: experimental, PMID 8910376
19. a cis-vaccen-2-enoyl-[acp] + NADH + H+ => a cis-vaccenoyl-[acp] + NAD+ (EC 1.3.1.9)
   enzyme: cis-vaccen-2-enoyl-[acp] reductase, encoded by fabI (b1288); evidence: experimental, PMID 7592873. Note: A correction of the fatty acid synthesis defect in extracts of a fabI temperature-sensitive mutant was demonstrated. Addition of purified FabI restored the NADH-dependent elongation of long chain saturated and unsaturated acyl-ACPs [PMID 7592873].
20. a cis-vaccenoyl-[acp] + H2O => cis-vaccenate + a holo-[acyl-carrier protein] + H+ (EC 3.1.2.14; location: periplasmic space (sensu Gram-negative Bacteria))
   enzyme: cis-vaccenoyl-[acp] thioesterase, encoded by tesA (b0494); evidence: experimental, PMID 4554913

Genes (8): fabZ, fabA, fabB, fabG, fabI, tesA, fabF, acpP

Pathway name: superpathway of unsaturated fatty acids biosynthesis (E. coli)

Identifier: PWY-6284
Pathway class: Unsaturated Fatty Acid Biosynthesis
Sub-pathways: cis-vaccenate biosynthesis; palmitoleate biosynthesis I (from (5Z)-dodec-5-enoate); (5Z)-dodecenoate biosynthesis I
Linked pathways: a cis-vaccenoyl-[acp] -> CDP-diacylglycerol biosynthesis II; a palmitoleoyl-[acp] -> CDP-diacylglycerol biosynthesis II; an (R)-3-hydroxydecanoyl-[acp] -> palmitate biosynthesis II (type II fatty acid synthase)
References: PMID 24147979
